Organism: Homo sapiens

Receptors in cell-cell communication lists:
- AVPR2 (Vasopressin V2 receptor): listed by Baccin 2019 (via LIANA), CellTalkDB, Cellinker (via LIANA), EMBRACE (via LIANA), LIANA consensus, LRdb, NicheNet v2, OmniPath ligrecextra, Ramilowski 2015, connectomeDB2020, iTALK; secreted ligand; literature supported; PMID 12409230

Ligand: C1QTNF1
Protein name: Complement C1q tumor necrosis factor-related protein 1